A drug group

Class:
- Antineoplastic
- DG02018  Antimetabolite

Name of this drug group: Nucleic acid derivative, antineoplastic
KEGG drug group DG01958

Members:
- Arabinofuranosyl type antineoplastic
- DG00685  Fludarabine
- D07966  Fludarabine (INN)
- D01907  Fludarabine phosphate (JAN/USP)  <JP/US>
- D03546  Clofarabine (JAN/USAN/INN)  <JP/US>
- D05134  Nelarabine (JAN/USAN/INN); Nelzarabine (USAN)  <JP/US>
- DG00686  Cytarabine
- D00168  Cytarabine (JP19/USP/INN)  <JP/US>
- D03046  Cytarabine ocfosfate hydrate (JAN)  <JP>
- D03637  Cytarabine hydrochloride (USAN)
- DG00688  Gemcitabine
- D02368  Gemcitabine (USAN/INN)
- D01155  Gemcitabine hydrochloride (JAN/USP)  <JP/US>
- D10222  Gemcitabine elaidate (USAN/INN)
- D03665  Decitabine (USAN/INN)  <US>
- D01633  Enocitabine (JAN/INN)  <JP>
- DG03244  Fostroxacitabine
- D12451  Fostroxacitabine bralpamide (USAN/INN)
- D12452  Fostroxacitabine bralpamide hydrochloride (USAN)
- D01651  Ancitabine hydrochloride (JAN)
- D04134  Fazarabine (USAN/INN)
- D04233  Flurocitabine (USAN/INN)
- D06100  Tezacitabine (USAN)
- D06221  Triciribine phosphate (USAN)
- D06255  Troxacitabine (USAN/INN)
- D09712  Elacytarabine (USAN/INN)
- D09722  Sapacitabine (USAN/INN)
- D12387  Fosgemcitabine palabenamide (USAN/INN)
- Fluoropyrimidine antineoplastic
- DG00687  Fluorouracil
- D00584  Fluorouracil (JP19/USP/INN)  <JP/US>
- D07974  Fluorouracil sodium salt
- D01244  Tegafur (JP19/USAN/INN)
- D01784  Carmofur (JP19/INN)
- D01223  Capecitabine (JAN/USP/INN)  <JP/US>
- D04197  Floxuridine (USP/INN)  <US>
- D01309  Doxifluridine (JP19/INN)  <JP>
- D12388  Fosifloxuridine nafalbenamide
- Mercaptopurine
- D04931  Mercaptopurine (INN)
- D00161  Mercaptopurine (USP); Mercaptopurine hydrate (JP19)  <JP/US>
- Tioguanine
- D08603  Tioguanine (INN)
- D06109  Thioguanine (USP)  <US>
- D01370  Cladribine (JAN/USP/INN)  <JP/US>
- D00155  Pentostatin (JAN/USAN/INN)  <US>
- D01678  Thioinosine (JAN); 6-Mercaptopurine riboside (JAN)
